Functional heterogeneity and regulatory programs of cancer-associated fibroblast (CAF) subtypes in the tumor microenvironment
Decoding the CAF–TAM axis: multi-omics dissection and therapeutic targeting of stromal–immune crosstalk in the tumor microenvironment. Yage Fu, et al. Cell Death Dis. 2026 Dec;17(1). PMC13219477, F1

CAFs exhibit marked heterogeneity and can be classified into multiple functionally distinct subtypes. Inflammatory CAFs (iCAFs) are characterized by high secretion of IL-6 and CXCL12, with their differentiation driven by coordinated activation of the IL1R1/JAK/STAT and NF-κB pathways. iCAFs suppress CD8⁺ T cell cytotoxicity and establish an immunosuppressive niche, while also promoting ductal tumor growth through the HGF–MET axis. A COL1A1⁺PDGFRA⁺ iCAF subset facilitates tumor progression via ECM remodeling, and iCAFs overall enhance cancer progression by stimulating proliferation, EMT, and immune evasion. MyCAFs show high expression of ACTA2 and TAGLN and are enriched in matrix-remodeling genes such as MMP11. TGF-β signaling induces the transition from normal fibroblasts (NFs) to myCAFs through the SMAD pathway. A senescent subpopulation of myCAFs (senCAFs) inhibits NK cell cytotoxicity via ECM secretion. myCAFs can be further divided into ECM-myCAFs, TGFβ-myCAFs, and Wound-myCAFs based on functional signatures. Antigen-presenting CAFs (apCAFs) are defined by elevated expression of MHC class II molecules (e.g., HLA-DRA) and CD74. They may originate from bone marrow-derived precursors under MIF-JAK/STAT3 signaling and influence T cell composition in the tumor microenvironment, potentially contributing to immune modulation and tumor progression. Emerging evidence suggests apCAFs may also derive from mesothelial cells via IL-1/TGF-β-mediated transdifferentiation. Notably, a S100A4⁺ apCAF subpopulation is associated with improved prognosis, indicating a possible tumor-restraining role. Metabolism-associated CAFs (meCAFs) express PLA2G2A and CRABP2 and exhibit elevated glycolytic activity. Although their enrichment is linked to increased metastatic potential, meCAFs are also associated with enhanced immune-cell infiltration. Vascular CAFs (vCAFs), which express IL-6 and CCL8, are primarily located in tumor cores and perivascular regions, where they interact with cancer cells via the IL-6/IL-6R axis. Tumor-derived exosomal miR-9-5p can further enhance IL-6 secretion by vCAFs.CD63⁺ CAFs mediate tamoxifen resistance through exosomal miR-22, regulated by SFRS1, with STAT3 activation maintaining their stable phenotype. Additionally, a rare PDGFRαlow/CD34hi Ptgs2⁺ fibroblast population constitutively secretes PGE₂ to activate the Ptger4-YAP axis, regulating stem-cell fate. Single-cell omics have also revealed numerous other specialized CAF subsets with context-specific regulatory functions

Candidate Homo sapiens genes, from OCR of the figure and alias matching: CXCL12, IL1R1, PDGFRA, COL1A1, TAGLN, MMP11, HLA-DRA, CD74, CD4, PLA2G2A, CRABP2, CCL8, MIF, CD34
